EC 3.1.11.6: exodeoxyribonuclease VII (BRENDA)
Reaction: Exonucleolytic cleavage in either 5'- to 3'- or 3'- to 5'-direction to yield nucleoside 5'-phosphates
Class: Hydrolases > Acting on ester bonds > Exodeoxyribonucleases producing 5′-phosphomonoesters
Synonyms: E. coli exonuclease VII, endodeoxyribonuclease VII, Escherichia coli exonuclease VII, exonuclease VII, ExoVII, nuclease, exodeoxyribo-, VII, RecBCD, XseA, XseB

Chase, J.W.; Richardson, C.C. Exonuclease VII of Escherichia coli (1975), Basic Life Sci., 5A, 225-234.
Organisms: Escherichia coli
Protein: xseA
Natural substrates and products: single-stranded DNA + H2O -> hydrolyzed single-stranded DNA (product: oligonucleotides)
Substrates and products: polydeoxyribonucleotides + H2O -> hydrolyzed single-stranded DNA; single-stranded DNA + H2O -> hydrolyzed single-stranded DNA (no endonuclease activity; product: limit products: oligonucleotides: dimers to dodecamers); single-stranded DNA + H2O -> hydrolyzed single-stranded DNA (no activity homopolymers; product: limit products: oligonucleotides: dimers to dodecamers); single-stranded DNA + H2O -> hydrolyzed single-stranded DNA (processive degradation; product: limit products: oligonucleotides: dimers to dodecamers); thymine dimers + H2O -> hydrolyzed single-stranded DNA (possible role in repair of ultraviolet damage)
Inhibitors (-): EDTA (can funtion in absence of divalent cations)

Chase, J.W.; Vales, L.D. Exonuclease VII of E. coli (1981), Gene Amplif. Anal., 2, 147-168.
Organisms: Escherichia coli
Protein: xseA; numerous mutants
Natural substrates and products: single-stranded DNA + H2O -> hydrolyzed single-stranded DNA (product: oligonucleotides)
Substrates and products: single-stranded DNA + H2O -> hydrolyzed single-stranded DNA (processive degradation); thymine dimers + H2O -> hydrolyzed single-stranded DNA (possible role in repair of ultraviolet damage)
Stability: freezing and thawing causes loss of activity
Storage: -20°C, 20 mM Tris-HCl, pH 8, 10 mM mercaptoethanol, 0.1 mM EDTA, 0.2 M NaCl, 50% glycerol, 18 months, 10% loss of activity
Purification: 1700fold
Application: analysis (degradation of adenovirus-associated DNA); analysis (of nucleic acid structure); analysis (removal of single-stranded DNA); analysis (of spliced RNA); analysis (excision of DNA segments from cloning vectors)

Chase, J.W.; Richardson, C.C. Exonuclease VII of Escherichia coli. Purification and properties (1974), J. Biol. Chem., 249, 4545-4552.
Organisms: Escherichia coli
Protein: xseA
Natural substrates and products: single-stranded DNA + H2O -> hydrolyzed single-stranded DNA (product: oligonucleotides)
Substrates and products: duplex DNA containing single-stranded termini + H2O -> hydrolyzed single-stranded DNA; single-stranded DNA + H2O -> hydrolyzed single-stranded DNA (no activity on circular DNA; product: exclusively oligonucleotides); single-stranded DNA + H2O -> hydrolyzed single-stranded DNA (processive degradation; product: exclusively oligonucleotides); single-stranded DNA + H2O -> hydrolyzed single-stranded DNA (no activity on DNA-RNA hybrid molecules; product: exclusively oligonucleotides); single-stranded DNA + H2O -> hydrolyzed single-stranded DNA (heat-denatured DNA; product: exclusively oligonucleotides); single-stranded DNA + H2O -> hydrolyzed single-stranded DNA (no activity on RNA; product: exclusively oligonucleotides); thymine dimers + H2O -> hydrolyzed single-stranded DNA (possible role in repair of ultraviolet damage)
Metals and ions: Mg2+ (25% activation)
Activators (+): 2-mercaptoethanol (required for 100% activity); phosphate (5-10fold higher activity compared to Tris-HCL buffer)
Inhibitors (-): EDTA (can funtion in absence of divalent cations; slight inhibition); N-ethylmaleimide (47% inhibition in absence of mercaptoethanol)
Molecular weight: 88000 Da (gel fltration)
pH optimum: 7.8-7.9
Temperature optimum: 37 °C (assay)
pH stability: 7.3-7.8 (50% loss of activity compared to pH 7.8); 7.8-8.6 (50% loss of activity compared to pH 7.8)
Thermal stability: 37 °C (half-life: 90 min); 45 °C (half-life: 45 min); 60 °C (half-life: 7 min)
Purification: 1700fold

Chase, J.W.; Richardson, C.C. Exonuclease VII of Escherichia coli. Mechanism of action (1974), J. Biol. Chem., 249, 4553-4561.
Organisms: Escherichia coli
Protein: xseA
Natural substrates and products: single-stranded DNA + H2O -> hydrolyzed single-stranded DNA (product: oligonucleotides)
Substrates and products: duplex DNA containing single-stranded termini + H2O -> hydrolyzed single-stranded DNA; single-stranded DNA + H2O -> hydrolyzed single-stranded DNA (no activity on circular DNA; product: exclusively oligonucleotides); single-stranded DNA + H2O -> hydrolyzed single-stranded DNA (no activity on circular DNA; product: no mononucleotide production observed); single-stranded DNA + H2O -> hydrolyzed single-stranded DNA (processive degradation; product: exclusively oligonucleotides); single-stranded DNA + H2O -> hydrolyzed single-stranded DNA (processive degradation; product: no mononucleotide production observed); single-stranded DNA + H2O -> hydrolyzed single-stranded DNA (no activity on DNA-RNA hybrid molecules; product: exclusively oligonucleotides); single-stranded DNA + H2O -> hydrolyzed single-stranded DNA (no activity on DNA-RNA hybrid molecules; product: no mononucleotide production observed); single-stranded DNA + H2O -> hydrolyzed single-stranded DNA (single stranded DNA of at least 10-20 nucleotides are required for maximal activity; product: exclusively oligonucleotides); single-stranded DNA + H2O -> hydrolyzed single-stranded DNA (single stranded DNA of at least 10-20 nucleotides are required for maximal activity; product: no mononucleotide production observed); single-stranded DNA + H2O -> hydrolyzed single-stranded DNA (no activity on RNA; product: exclusively oligonucleotides); single-stranded DNA + H2O -> hydrolyzed single-stranded DNA (no activity on RNA; product: no mononucleotide production observed); thymine dimers + H2O -> hydrolyzed single-stranded DNA (possible role in repair of ultraviolet damage)

Chase, J.W.; Masker, W.E. Deoxyribonucleic acid repair in Escherichia coli mutants deficient in the 5'-3' exonuclease activity of deoxyribonucleic acid polymerase I and exonuclease VII (1977), J. Bacteriol., 130, 667-675.
Organisms: Escherichia coli
Substrates and products: single-stranded DNA + H2O -> hydrolyzed single-stranded DNA; thymine dimers + H2O possible role in repair of ultraviolet damage; products: hydrolyzed single-stranded DNA
Organism: xseA

Hutton, J.R.; Thomas, C.A. The assay and isolation of DNA rings using an ATP-dependent endonuclease (1975), Biochemistry, 14, 1432-1436.
Organisms: Escherichia coli
Substrates and products: single-stranded DNA + H2O -> hydrolyzed single-stranded DNA
Application: analysis (purification of DNA rings)

Chase, J.W.; Masker, W.E.; Murphy, J.B. Pyrimidine dimer excision in Escherichia coli strains deficient in exonucleases V and VII and in the 5' leads to 3' exonuclease of DNA polymerase I (1979), J. Bacteriol., 137, 234-242.
Organisms: Escherichia coli
Protein: xseA
Substrates and products: single-stranded DNA + H2O -> hydrolyzed single-stranded DNA; thymine dimers + H2O -> hydrolyzed single-stranded DNA (possible role in repair of ultraviolet damage)

Vales, L.D.; Rabin, B.A.; Chase, J.W. Subunit structure of Escherichia coli exonuclease VII (1982), J. Biol. Chem., 257, 8799-8805.
Organisms: Escherichia coli
Protein: xseA
Substrates and products: single-stranded DNA + H2O -> hydrolyzed single-stranded DNA
Subunits: pentamer (heterodimer, 1 * 54000, 4 * 105000, large subunit: xseA gene, small subunit: xseB gene, SDS-PAGE)
Molecular weight: 54000 Da (heterodimer, 1 * 54000, 4 * 105000, large subunit: xseA gene, small subunit: xseB gene, SDS-PAGE); 105000 Da (heterodimer, 1 * 54000, 4 * 105000, large subunit: xseA gene, small subunit: xseB gene, SDS-PAGE)
Purification: 7500fold to 87% homogeneity

Schultz, R.A.; Friedberg, E.C.; Moses, R.E.; Rupp, W.D.; Sancar, A.; Sharma, S. Use of an Escherichia coli mutant strain permits measurement of single-stranded apurinic-apyrimidinic endonuclease in crude extracts: studies with untransformed cells and cells transformed with plasmids containing the uvrC gene (1983), J. Bacteriol., 154, 1459-1461.
Organisms: Escherichia coli
Protein: xseA
Substrates and products: single-stranded DNA + H2O -> hydrolyzed single-stranded DNA
Application: analysis (xseA-mutants for measurement of single-stranded apurinic-apyrimidinic endonuclease)

Vales, L.D.; Rabin, B.A.; Chase, J.W. Isolation and preliminary characterization of Escherichia coli mutants deficient in exonuclease VII (1983), J. Bacteriol., 155, 1116-1122.
Organisms: Escherichia coli, Escherichia coli xseB
Protein: xseB [Escherichia coli, Escherichia coli xseB]
Substrates and products: single-stranded DNA + H2O -> hydrolyzed single-stranded DNA [Escherichia coli, Escherichia coli xseB]
Subunits: pentamer (heterodimer, 1 * 54000, 4 * 105000, large subunit: xseA gene, small subunit: xseB gene, SDS-PAGE) [Escherichia coli]
Molecular weight: 54000 Da (heterodimer, 1 * 54000, 4 * 105000, large subunit: xseA gene, small subunit: xseB gene, SDS-PAGE) [Escherichia coli]; 105000 Da (heterodimer, 1 * 54000, 4 * 105000, large subunit: xseA gene, small subunit: xseB gene, SDS-PAGE) [Escherichia coli]

Chase, J.W.; Rabin, B.A.; Murphy, J.B.; Stone, K.L.; Williams, K.R. Escherichia coli exonuclease VII. Cloning and sequencing of the gene encoding the large subunit (xseA) (1986), J. Biol. Chem., 261, 14929-14935.
Organisms: Escherichia coli
Substrates and products: single-stranded DNA + H2O -> hydrolyzed single-stranded DNA
Cloning: large subunit

Chassagne, C.; Schwartz, K. Mapping of mRNA isoforms with an oligonucleotide probe: exonuclease VII compared with endonucleases (1992), Nucleic Acids Res., 20, 3256.
Organisms: Escherichia coli
Substrates and products: single-stranded DNA + H2O -> hydrolyzed single-stranded DNA
Molecular weight: 51820 Da (large subunit, amino acid sequence)
Application: analysis (mapping of mRNA isoforms)

Harris, R.S.; Ross, K.J.; Lombardo, M.J.; Rosenberg, S.M. Mismatch repair in Escherichia coli cells lacking single-strand exonucleases ExoI, ExoVII, and RecJ (1998), J. Bacteriol., 180, 989-993.
Organisms: Escherichia coli
Protein: xseA (P04994) (xseA)
Substrates and products: single-stranded DNA + H2O -> hydrolyzed single-stranded DNA; thymine dimers + H2O -> hydrolyzed single-stranded DNA (possible role in methyl-directed mismatch repair system)
Variants: mutants lacking the xseA gene

Viswanathan, M.; Lovett, S.T. Single-strand DNA-specific exonucleases in Escherichia coli. Roles in repair and mutation avoidance (1998), Genetics, 149, 7-16.
Organisms: Escherichia coli
Protein: xseA
Substrates and products: single-stranded DNA + H2O -> hydrolyzed single-stranded DNA; thymine dimers + H2O -> hydrolyzed single-stranded DNA (possible role in methyl-directed mismatch repair system)
Variants: mutants lacking the xseA gene

Viswanathan, M.; Burdett, V.; Baitinger, C.; Modrich, P.; Lovett, S.T. Redundant exonuclease involvement in Escherichia coli methyl-directed mismatch repair (2001), J. Biol. Chem., 276, 31053-31058.
Organisms: Escherichia coli
Cloning: strain deficient in enzymic activity plus deficiency in RecJ, ExoI and ExoX exonuclease activities displays a 7fold increase in mutation rate, the availabilty of any one of thr nucleases is enough to support full mismatch correction

Burdett, V.; Baitinger, C.; Viswanathan, M.; Lovett, S.T.; Modrich, P. In vivo requirement for RecJ, ExoVII, ExoI, and ExoX in methyl-directed mismatch repair (2001), Proc. Natl. Acad. Sci. USA, 98, 6765-6770.
Organisms: Escherichia coli
Natural substrates and products: involved in methyl-directed mismatch repair
Cloning: strain deficient in enzymic activity plus deficiency in RecJ, ExoI and ExoX exonuclease activities as well as a strain deficient in RecJ, ExoVII and ExoI exonucleases grow poorly in presence of 2-aminopurine. Exposure to 2-aminopurine results in filament formation. The quadruple mutant is cold-sensitive with a severe growth defect at 30°C

Dermic, D.; Zahradka, D.; Petranovic, M. Exonuclease requirements for recombination of lambda phage in recD mutants of Escherichia coli (2006), Genetics, 173, 2399-2402.
Organisms: Escherichia coli
Protein: gene recD
Natural substrates and products: RecBCD subunit RecD is required for initiation of homologous recombination in Escherichia coli and essential for phage lambda recombination, in contrast to exonuclease RecJ, overview
Variants: construction of recD mutants showing a RecBC enzyme, instead of a RecBCD enzyme, lacking the RecD subunit and exonuclease VII activity, the mutation affects phage lambda red gam recombination, but does not cause an altered phenotype, overview
Names used: exonuclease VII; RecBCD

Thoms, B.; Borchers, I.; Wackernagel, W. Effects of single-strand DNases ExoI, RecJ, ExoVII, and SbcCD on homologous recombination of recBCD+ strains of Escherichia coli and roles of SbcB15 and XonA2 ExoI mutant enzymes (2008), J. Bacteriol., 190, 179-192.
Organisms: Escherichia coli
Substrates and products: single-stranded DNA + H2O -> hydrolyzed single-stranded DNA
Variants: recJ xseA sbcCD xonA2 quadruple mutants are cold sensitive depending on the xon allele. Absence of the two 3' exonucleases ExoI and ExoVII allows highly efficient conjugational recombination in recBCD+ cells, which is independent of SbcCD, recJ xseA double mutant has lower UV-survival than wild-type
Application: ExoVII, encoded by xseA, has an antirecombination function
Names used: exonuclease VII; ExoVII

Dutra, B.E.; Sutera, V.A.; Lovett, S.T. RecA-independent recombination is efficient but limited by exonucleases (2007), Proc. Natl. Acad. Sci. USA, 104, 216-221.
Organisms: Escherichia coli, Escherichia coli AB1157
Substrates and products: single-stranded DNA + H2O -> hydrolyzed single-stranded DNA [Escherichia coli, Escherichia coli AB1157]
Variants: mutant in all four exonucleases (ExoI, ExoVII, ExoX, and RecJ) exhibits pronounced 20fold elevation of cross-overs between 25 bp of homology relative to the wild-type [Escherichia coli]
Application: RecA-independent recombination is depressed by the redundant action of single-strand exonucleases. ExoVII inhibits crossing-over [Escherichia coli]
Names used: ExoVII [Escherichia coli]

Palchevskiy, V.; Finkel, S.E. A role for single-stranded exonucleases in the use of DNA as a nutrient (2009), J. Bacteriol., 191, 3712-3716.
Organisms: Escherichia coli K-12, Escherichia coli K-12 ZK126
Natural substrates and products: mutants lacking ExoVII are viable during all phases of the bacterial life cycle, but cannot compete with wild-type cells during long-term stationary phase incubation. Mutants lacking ExoVII are defective in DNA catabolism [Escherichia coli K-12, Escherichia coli K-12 ZK126]
Substrates and products: single-stranded DNA + H2O -> ? [Escherichia coli K-12, Escherichia coli K-12 ZK126]
Localisation: cytoplasm [Escherichia coli K-12]
Names used: ExoVII [Escherichia coli K-12]

Serment-Guerrero, J.; Brena-Valle, M.; Espinosa-Aguirre, J.J. In vivo role of Escherichia coli single-strand exonucleases in SOS induction by gamma radiation (2008), Mutagenesis, 23, 317-323.
Organisms: Escherichia coli, Escherichia coli BW25113
Activators (+): becomes activated upon DNA damage by single-stranded DNA regions, in order to confer better opportunities for cell survival [Escherichia coli]
Names used: ExoVII [Escherichia coli]

Kumar, G.A.; Woodhall, M.R.; Hood, D.W.; Moxon, E.R.; Bayliss, C.D. RecJ, ExoI and RecG are required for genome maintenance but not for generation of genetic diversity by repeat-mediated phase variation in Haemophilus influenzae (2008), Mutat. Res., 640, 46-53.
Organisms: Haemophilus influenzae, Haemophilus influenzae RM118
Natural substrates and products: ExoVII is refractory to mutation, inactivation appears to be lethal. ExoVII appears to be essential for growth of Haemophilus influenzae, possibly, given its ability to process DNA flaps, indicating a requirement for the activities of this protein in replicative DNA synthesis [Haemophilus influenzae, Haemophilus influenzae RM118]
Names used: ExoVII [Haemophilus influenzae]

Larrea, A.A.; Pedroso, I.M.; Malhotra, A.; Myers, R.S. Identification of two conserved aspartic acid residues required for DNA digestion by a novel thermophilic Exonuclease VII in Thermotoga maritima (2008), Nucleic Acids Res., 36, 5992-6003.
Organisms: Escherichia coli, Thermotoga maritima
Substrates and products: active site motif with two conserved aspartate residues in the large (XseA/TM1768) subunit. Residues Asp235 and Asp240 are essential for the nuclease activity [Thermotoga maritima]; no significant activity on dsDNA. Active site motif with two conserved aspartate residues in the large (XseA/TM1768) subunit. Residues Asp235 and Asp240 are essential for the nuclease activity [Thermotoga maritima]; single-stranded DNA + H2O -> ? (ExoVII activity is highly processive. It binds ssDNA ends and cleaves its substrate endonucleolytically, releasing oligonucleotide products of various sizes) [Thermotoga maritima]; single-stranded DNA + H2O -> ? (releases oligonucleotide products) [Escherichia coli]
Metals and ions: KCl (ExoVII activity is maximal at low salt concentrations (lower than 250 mM)) [Thermotoga maritima]; Mg2+ (robust nuclease activity at 80°C is magnesium dependent) [Thermotoga maritima]; manganese, nickel, cobalt and zinc have no effect [Thermotoga maritima]
Activators (+): acetate has no effect [Escherichia coli]; phosphate (stimulates) [Escherichia coli]; sulfate (stimulates) [Escherichia coli]
Inhibitors (-): EDTA (completely inhibits) [Thermotoga maritima]; is not active in standard Escherichia coli ExoVII buffer. Acetate has no effect [Thermotoga maritima]; phosphate (inhibits nuclease activity at 80°C; strongly inhibits, almost complete inhibition by 50 mM) [Thermotoga maritima]; sulfate (strongly inhibits, almost complete inhibition by 50 mM) [Thermotoga maritima]
Specific activity: 221 µmol/min/mg [Thermotoga maritima]; 267 µmol/min/mg [Escherichia coli]
Variants: D235A/D240A (is completely inactive, even in the presence of magnesium) [Thermotoga maritima]
Subunits: stoichiometry of small to large subunits regulates ExoVII activity [Thermotoga maritima]
pH optimum: 7.9 [Thermotoga maritima]
Temperature optimum: 80 °C (XseA/B homologs TM1768 and TM1769 show robust and maximal nuclease activity) [Thermotoga maritima]
Thermal stability: 80 °C (XseA/B homologs TM1768 and TM1769 show robust nuclease activity) [Thermotoga maritima]
Cloning: wild-type and mutant ExoVII (XseA/B homologs TM1768 and TM1769) coexpressed in Escherichia coli BL21(DE3) cells [Thermotoga maritima]
Purification: wild-type and mutant ExoVII (XseA/B homologs TM1768 and TM1769) purified by gel filtration and on nickel-NTA column [Thermotoga maritima]; wild-type and mutant ExoVII (XseA/B homologs TM1768 and TM1769) purified on nickel-NTA column [Thermotoga maritima]
Names used: exonuclease VII [Escherichia coli, Thermotoga maritima]; XseA [Thermotoga maritima]; XseB [Thermotoga maritima]

Noothi, S.K.; Minda, R.; Rao, B.J. MutS and UvrD proteins stimulate exonuclease action: insights into exonuclease-mediated strand repair (2009), Biochemistry, 48, 7787-7793.
Organisms: Escherichia coli
Substrates and products: single-stranded DNA + H2O -> hydrolyzed single-stranded DNA
Function: physiological function (mismatch repair proteins MutS and UvrD stimulate single-stranded DNA-specific exonuclease VII action on double-stranded DNA substrates. MutH and MutL proteins show no stimulation of exonuclease VII action. UvrD-mediated stimulation of exonuclease VII action on double-stranded DNA is not accompanied by strand separation. UvrD-mediated stimulation of exonuclease VII action on double-stranded DNA is accentuated by MutS and SSB proteins but not by MutL)
Names used: exonuclease VII

Rudolph, C.J.; Mahdi, A.A.; Upton, A.L.; Lloyd, R.G. RecG protein and single-strand DNA exonucleases avoid cell lethality associated with PriA helicase activity in Escherichia coli (2010), Genetics, 186, 473-492.
Organisms: Escherichia coli, Escherichia coli K-12, MG1655
Natural substrates and products: exonuclease VII can digest ssDNA from 3' ends [Escherichia coli, Escherichia coli K-12, MG1655]
Function: malfunction (ExoI- ExoVII- SbcCD- cells are sensitive to mitomycin C and 2-aminopurine. Cells lacking all three nucleases, exonuclease I, exonuclease VII, or SbcCD, are inviable without RecG. Removing RNase HI mimics the effect of removing RecG in that DrnhA cells are inviable if ExoI, ExoVII, and SbcCD are eliminated) [Escherichia coli]; physiological function (to stay alive, cells must have either RecG or a 3'-single-stranded DNA exonuclease, which can be exonuclease I, exonuclease VII, or SbcCD. Cells lacking all three nucleases are inviable without RecG) [Escherichia coli]
Variants: conbstruction of ExoVII-deficient cells and of cells lacking alll three exonuxleases, exonuclease I, exonuclease VII, or SbcCD, phenotypes, detailed overview [Escherichia coli]
Names used: exonuclease VII [Escherichia coli]; ExoVII [Escherichia coli]

Repar, J.; Briski, N.; Buljubasic, M.; Zahradka, K.; Zahradka, D. Exonuclease VII is involved in "reckless" DNA degradation in UV-irradiated Escherichia coli (2013), Mutat. Res., 750, 96-104.
Organisms: Escherichia coli
Function: physiological function (inactivation of exonuclease VII by a mutation in its large subunit xseA contributes to attenuation of DNA degradation in UV-irradiated recA mutants. The xseA mutation itself has only a weak effect, however, it acts synergistically with the xonA or sbcD mutations, which inactivate exonuclease I and SbcCD nuclease, respectively, in suppressing reckless DNA degradation. The quadruple xseA xonA sbcD recA mutants show no sign of DNA degradation during post-irradiation incubation, suggesting that ExoVII, together with ExoI and SbcCD, plays a crucial role in regulating RecBCD-catalyzed chromosome degradation. These nucleases may act on double-strand DNA breaks to create blunt DNA ends, the preferred substrates for the RecBCD enzyme. In UV-irradiated recF recA+ cells, the xseA, xonA, and sbcD mutations do not affect RecBCD-mediated DNA repair, suggesting that ExoVII, ExoI and SbcCD nucleases are not essential for the initial targeting of RecBCD to double-strand NA breaks)

Poleszak, K.; Kaminska, K.H.; Dunin-Horkawicz, S.; Lupas, A.; Skowronek, K.J.; Bujnicki, J.M. Delineation of structural domains and identification of functionally important residues in DNA repair enzyme exonuclease VII (2012), Nucleic Acids Res., 40, 8163-8174.
Organisms: Escherichia coli
Variants: D155A mutant of large subunit XseA, complete loss of catalytic activity; D241A mutant of large subunit XseA, complete loss of catalytic activity; DELTA397-456 deletion mutant of large subunit XseA, complete loss of catalytic activity; F63A mutant of large subunit XseA, decrease in DNA-binding activity; H238A mutant of large subunit XseA, complete loss of catalytic activity; construction of a series of subunit XseA deletion variants that lack one or several of the helices. Variants with a single helix deleted bind about 70% and variants with two helices deleted about 50% of the subunit XseB levels compared to the full-length XseA. All these deletion variants exhibit a complete loss of exonucleolytic activity in vitro; Q96A mutant of large subunit XseA, shows only mild effects; R205A mutant of large subunit XseA, complete loss of catalytic activity; R64E/R68E/R69E mutant of large subunit XseA, decrease in DNA-binding activity
Crystal structure: structural analysis using bioinformatics. Large subunit XseA consists of four domains: an N-terminal OB-fold domain, a middle putatively catalytic domain, a coiled-coil domain and a short C-terminal segment. The OB-fold domain is responsible for DNA binding, the coiled-coil domain is involved in binding multiple copies of the XseB subunit and residues D155, R205, H238 and D241 of the middle domain are important for the catalytic activity but not for DNA binding
Names used: XseA large subunit of exonuclease VII

Jung, H.; Liang, J.; Jung, Y.; Lim, D. Characterization of cell death in Escherichia coli mediated by XseA, a large subunit of exonuclease VII (2015), J. Microbiol., 53, 820-828 .
Organisms: Escherichia coli
Protein: xseA (P04994), xseB (P0A8G9) (large and small subunits, XseA and XseB)
Substrates and products: exonuclease VII cleaves msDNA, e.g. Ec78 and Ec83; msDNA Ec78 + H2O -> ? (exonucleolytic cleavage); msDNA Ec83 + H2O -> ? (exonucleolytic cleavage)
Function: malfunction (the ExoVII- (xseB) and ExoVII- (xseA) deficient mutant strains are both inactive with msDNA. Overexpression of the large subunit is lethal, and cells harboring a plasmid encoding xseA have much lower ExoVII activity than wild-type cells. MsDNA cleavage and cell death at various subunit ratios, overview. The N-terminal domain of XseA causes cell death, and the chromosome is fragmented and condensed in the cells dying by XseA); under apoptotic conditions, the N-terminal domain of XseA is released from ExoVII through proteolysis by a caspase-like protease and the N-terminal fragment functions in the apoptosis-like cell death of Escherichia coli. ExoVII is composed of two different subunits encoded by xseA (large subunit) and xseB (small subunit) which are both required for catalytic activity; physiological function (exonuclease VII (ExoVII) of Escherichia coli is a single strand-specific DNA nuclease, exonuclease VII cleaves msDNA. The biochemical activity of XseA causing cell death is counteracted by the extra amount of the small subunit, XseB. Although the ability to induce cell death is not identical with the single-strand DNA specific nuclease activity, the residues important for nuclease activity are also important for lethality. The N-terminal domain of XseA causes cell death, and the chromosome is fragmented and condensed in the cells dying by XseA. Model for the function of XseA, overview)
Variants: A188T (site-directed mutagenesis of a highly conserved residue. The A188T mutant shows a msDNA cleavage indistinguishable from that of the wild-type, and lethality is reduced. About 10times more colonies are observed from the A188T mutant than from the wild-type); D155N (site-directed mutagenesis of a highly conserved residue. The D155N mutant loses the ability to cleave msDNA and displays little lethality); G237R (site-directed mutagenesis of a residue in the glycine-rich motif. No msDNA cleavage is found for the G237R mutant but a low level of cell killing is still observed. The culture viability drops to about 30% after a 2 h induction); L88R (site-directed mutagenesis); construction of ExoVII- (xseB) and ExoVII-(xseA) deficient mutant strains which are both inactive with msDNA. Construction of promoter deletion mutants, i.e. by deletion of entire promoter (large deletion from -125 to -11) or promoter-element mutation (-36T->C). Overexpression of the large subunit XseA is lethal, but the small subunit counteracts the toxicity of the large subunit. In samples containing both pCC-XseA and pT-XseB, overproduction of XseA by induction has little effect on the viability. RecA also protects cells from death by XseA overexpression. MsDNA cleavage and cell death at various subunit ratios, overview; V19A (site-directed mutagenesis of a highly conserved residue); W31R (site-directed mutagenesis of a highly conserved residue)
Subunits: dimer (exonuclease VII of Escherichia coli is composed of two different subunits, the large subunit, XseA, and the small subunit, XseB)
Cloning: genes xseA and xseB, overexpression of small subunit-encoding gene xseB in Escherichia coli, N- and C-terminal ends of large subunit-encoding xseA are separately amplified, cloned independently into a T-vector, and then joined together in pCC1fos, a vector with a very low copy number
Names used: exonuclease VII; ExoVII